The Ca2+-dependent Phospholipid Scramblase (Scramblase) Family (TC 9.A.36)
============================================================

Transporter Classification Database family. Class 9: Incompletely Characterized Transport Systems; subclass 9.A: Recognized transporters of unknown biochemical mechanism. 7 transport systems.

9.A.36.1.1  Erythrocyte Ca2+-dependent phospholipid scramblase 1, PLSCR1, of 318 aas and 1 or 2 C-terminal TMSs. The C-terminal helix (CTH) inserts into the membrane via charge interactions but does not oligomerize in the membrane. The CTH is thus required for membrane insertion, Ca2+ coordination and the functional conformational changes that result in lipid scrambling (Francis et al. 2013). The C-terminal region binds cholesterol (Posada et al. 2014). The role of this protein in phospholipid scrambling has been questioned (Sahu et al. 2007; Sivagnanam et al. 2017). Phospholipid scramblase 1 (PLSCR1) is a novel substrate of NEDD4-2 (NEDD4L) mediated ubiquitination (Shabbar et al. 2025).
  Example: Scramblase 1 of Homo sapiens (O15162) [Animals]
  Substrates: calcium(2+), phospholipid
  Protein: PLSCR1 (O15162) - Phospholipid scramblase 1 - Homo sapiens (Human) - Membrane / Single-pass type II membrane protein
  Structures: 1Y2A
  OMIM: 604170
  PMIDs: 9218461, 9712717, 10930526, 14702039, 15489334, 8663431, 10770950, 11390389, 9572851, 9485382, 15308695
  Pfam: PF03803

9.A.36.1.2  Scramblase homologue of 327 aas and 1 C-terminal TMS.
  Example: Scramblase of Saccharomyces cerevisiae (P47140) [Yeast]
  Substrates: phospholipid, phospholipid
  Protein: AIM25 (P47140) - Altered inheritance rate of mitochondria protein 25 - Saccharomyces cerevisiae (strain ATCC 204508 / S288c) (Baker's yeast) - Mitochondrion
  PMIDs: 8641269, 16823961
  Pfam: PF03803

9.A.36.1.3  Scramblase homologue of 305 aas and 1 C-terminal TMS.
  Example: Scramblase of Frankia alni (Q0RI11) [Bacteria]
  Substrates: phospholipid
  Protein: Q0RI11 - Scramblase - Frankia alni (strain ACN14a) - Mitochondrion
  PMIDs: 17151343
  Pfam: PF10708, PF03803

9.A.36.1.4  Phospholipid scramblase 4, PLS4, PLSCR4 or GIG43 of 329 aas. Accelerates ATP-independent bidirectional transbilayer flipping of phospholipids upon binding calcium ions. Results in loss of phospholipid asymmetry in the plasma membrane (Vinnakota and Gummadi 2016).
  Example: PL scramblase of Homo sapiens (Human)
  Substrates: phospholipid
  Protein: PLSCR4 (Q9NRQ2) - Phospholipid scramblase 4 - Homo sapiens (Human) - 1 TMS - Membrane / Single-pass type II membrane protein
  Structures: 3Q5U

9.A.36.1.5  Phospholipid scramblase-2, PLSCR2, of 297 aas and 3 putative TMSs (Wiedmer et al. 2000).
  Example: PLSCR2 of Homo sapiens
  Substrates: phospholipid
  Protein: PLSCR2 (Q9NRY7) - Phospholipid scramblase 2 - Homo sapiens (Human) - Nucleus

9.A.36.1.6  PLSCR3 of 295 aas and 1-3 TMSs (Wiedmer et al. 2000).
  Example: PLSCR3 of Homo sapiens
  Substrates: phospholipid
  Protein: PLSCR3 (Q9NRY6) - Phospholipid scramblase 3 - Homo sapiens (Human) - 1 TMS

9.A.36.1.7  Phospholipid scramblase of 275 aas and possibly one C-terminal TMS.
  Example: PL scramblase of Plasmodium falciparum
  Substrates: phospholipid
  Protein: PLSCR (Q8IJH8) - Phospholipid scramblase - Plasmodium falciparum (isolate 3D7)